EC 1.1.1.M19 (BRENDA)
KEGG pathways: Fatty acid elongation
MetaCyc pathways: 10-cis-heptadecenoyl-CoA degradation (yeast); 10-trans-heptadecenoyl-CoA degradation (MFE-dependent, yeast); 10-trans-heptadecenoyl-CoA degradation (reductase-dependent, yeast); 6-gingerol analog biosynthesis (engineered); 9-cis, 11-trans-octadecadienoyl-CoA degradation (isomerase-dependent, yeast); fatty acid beta-oxidation I (generic); fatty acid beta-oxidation II (plant peroxisome); fatty acid beta-oxidation VI (mammalian peroxisome); fatty acid beta-oxidation VII (yeast peroxisome); methyl ketone biosynthesis (engineered)